Pathway figure: Model depicting the proposed effect of the membrane-permeant peptide TAT-GESV on NMDAR signaling in neuropathic pain
Paper: Disruption of nNOS-NOS1AP protein-protein interactions suppresses neuropathic pain in mice. Wan-Hung Lee, et al. Pain. 2018 May;159(5):849-863. PMC6085107, F10

Caption: Model depicting the proposed effect of the membrane-permeant peptide TAT-GESV on NMDAR signaling in neuropathic pain. NMDARs typically consist of two NR1 subunits and two NR2 subunits. The latter can interact via its C-terminus with the PDZ1 domain of the scaffolding protein postsynaptic density 95 kDa (PSD95), which tethers the enzyme neuronal nitric oxide synthase (nNOS) to the NMDAR, whereas the PDZ2 domain of PSD95 is free to recruit nNOS via its β-finger (orange loop). Preceding the β-finger of nNOS is a canonical PDZ domain that recruits NOS1AP, an adaptor protein that recruits the p38 MAPK activator MKK3 and mediates nNOS-dependent activation of p38MAPK activity [] (left panel). Activation of p38 MAPK leads to phosphorylation of its substrates such as serine 15 on p53, which in this study is used as a surrogate marker of p38 MAPK activation. We propose that this pathway mediates the contribution of NMDAR-nNOS signaling to central sensitization and chronic pain. We postulate that TAT-GESV (right panel) displaces NOS1AP from the PDZ domain of nNOS, uncoupling the p38 MAPK-p53 pathway from the NMDAR-PSD95-nNOS complex, thereby reducing central sensitization and chronic pain.
